Ro 61-8048
Rattus norvegicus, Comparative Toxicogenomics Database, MeSH C110196

Ro 61-8048 results in decreased activity of protein:
- Kmo (PMID 30151725)

Interactions in context:
- [Ro 61-8048 results in decreased activity of KMO protein] which results in increased abundance of Kynurenic Acid (PMID 30151725)

Effects on cell and tissue processes:
- Ro 61-8048 inhibits the reaction [Dronabinol results in decreased cellular glutamate homeostasis], in Prefrontal Cortex (PMID 30151725)
- Ro 61-8048 inhibits the reaction [Dronabinol results in decreased cellular glutamate homeostasis], in Nucleus Accumbens (PMID 30151725)
- Ro 61-8048 inhibits the reaction [[Dronabinol results in decreased cellular glutamate homeostasis] which results in increased abundance of Glutamic Acid], in Prefrontal Cortex (PMID 30151725)
- Ro 61-8048 inhibits the reaction [[Dronabinol results in decreased cellular glutamate homeostasis] which results in increased abundance of Glutamic Acid], in Nucleus Accumbens (PMID 30151725)
- Ro 61-8048 inhibits the reaction [[Dronabinol results in increased positive regulation of neuronal action potential] which results in increased dopamine secretion, neurotransmission], in Nucleus Accumbens (PMID 30151725)
- Ro 61-8048 inhibits the reaction [[Dronabinol results in increased positive regulation of neuronal action potential] which results in increased positive regulation of glutamate secretion, neurotransmission], in Nucleus Accumbens (PMID 30151725)
- Ro 61-8048 inhibits the reaction [[Dronabinol results in increased positive regulation of neuronal action potential] which results in increased positive regulation of glutamate secretion, neurotransmission], in Ventral Tegmental Area (PMID 30151725)
- Ro 61-8048 inhibits the reaction [Dronabinol results in increased positive regulation of neuronal action potential], in Prefrontal Cortex, Pyramidal Cells (PMID 30151725)
- Ro 61-8048 inhibits the reaction [Dronabinol results in increased positive regulation of neuronal action potential], in Ventral Tegmental Area, Dopaminergic Neurons (PMID 30151725)
